One subsystem of Bordbar2011_TissueSpecific-Hepatocyte_MetabolicNetwork (BioModels MODEL1111070001), a genome-scale metabolic model of Homo sapiens: 2 reactions and 22 genes.

1. diacylglycerol kinase
   0.001 1,2-Diacylglycerol, human hepatocyte + ATP => ADP + H+ + 0.001 Phosphatidate, Hepatocyte  (cytoplasm)
   Genes: NM_003646.2 or NM_145695.1 or NM_001080744.1 or NM_004080.1 or NM_003648.2 or NM_001080745.1 or NM_152879.2 or NM_001347.2 or NM_201445.1 or NM_001013742.1 or NM_201533.1 or NM_001346.2 or NM_003647.1 or NM_201532.1 or NM_004717.2 or NM_201444.2 or NM_152910.3 or NM_001345.4 or NM_201554.1 or NM_001105540.1 or NM_178009.2

2. propionyl-CoA synthetase
   ATP + CoA + Propionate <=> AMP + Propanoyl-CoA (C3:0CoA) + Diphosphate  (cytoplasm)
   Genes: NM_018677.2

Genes: NM_003646.2, NM_145695.1, NM_001080744.1, NM_004080.1, NM_003648.2, NM_001080745.1, NM_152879.2, NM_001347.2, NM_201445.1, NM_001013742.1, NM_201533.1, NM_001346.2, NM_003647.1, NM_201532.1, NM_004717.2, NM_201444.2, NM_152910.3, NM_001345.4, NM_201554.1, NM_001105540.1, NM_178009.2, NM_018677.2

Subsystem: Phospholipid Metabolism